SH3 domain and tetratricopeptide repeat-containing protein
KEGG ortholog K24313
Symbol: SH3TC

[Diseases]
Charcot-Marie-Tooth disease (H00264)

[Functional classification]
KEGG Orthology (KO) > Brite Hierarchies > Protein families: genetic information processing > Membrane trafficking
Membrane trafficking > Protein recycling > Rab GTPases and associated proteins > Rab11 associated proteins

[Genes in model organisms]
Homo sapiens (human): SH3TC1, SH3TC2
Mus musculus (house mouse): Sh3tc2, Sh3tc1
Rattus norvegicus (rat): Sh3tc1, Sh3tc2
Danio rerio (zebrafish): sh3tc2, sh3tc1

[References]
Vijay S et al. Exclusive expression of the Rab11 effector SH3TC2 in Schwann cells links integrin-alpha6 and myelin maintenance to Charcot-Marie-Tooth disease type 4C. Biochim Biophys Acta 1862:1279-90 (2016) doi:10.1016/j.bbadis.2016.04.003
